Organism: Schizosaccharomyces pombe 972h-
Assembly: Heterononamer

Components:
1. lsm4 (LSM complex subunit lsm4, UniProt O14352), 1 copy
2. lsm5 (LSM complex subunit lsm5, UniProt O42978), 1 copy
3. lsm8 (LSM2-LSM8 complex subunit lsm8, UniProt O74483), 1 copy
4. lsm7 (LSM complex subunit lsm7, UniProt O74499), 1 copy
5. lsm2 (LSM complex subunit lsm2, UniProt O94408), 1 copy
6. prp24 (U4/U6 snRNA-associated-splicing factor prp24, UniProt Q9USY2), 1 copy
7. lsm6 (LSM complex subunit lsm6, UniProt Q9UUI1), 1 copy
8. lsm3 (LSM complex subunit lsm3, UniProt Q9Y7M4), 1 copy
9. RNA URS000234A4A1_4896

PDB structures: 6PPN, 6PPP
Evidence: biological system reconstruction evidence based on orthology evidence used in manual assertion (ECO:0005544)
References: PMID 32518066, PMID 31476650, PMID 28502770

Complex: U6 small nuclear ribonucleoprotein complex
Complex Portal accession: CPX-26411
Also called: U6 snRNP complex

Non-coding RNA containing complex, part of the pre-B complex that acts as a chaperone for U6 spliceosomal-RNA. The spliceosome is a highly dynamic structure, assembled by sequential binding and release of the small nuclear RNAs (snRNA) and protein factors which removes intronic sequence from pre-mRNA. U6 is part of the activated spliceosome and is involved in the first trans-estherification step of splicing. After splicing is complete, the spliceosome disassembles and free U6 snRNP forms. It then reassociates with U4 to form U4/U6 snRNP.

Properties: Circular complex formed when the Lsm2-8 ring binds U6 snRNA and then associates Prp24 to form the complete U6 snRNP. Note, unlike the Sm ring found in the other spliceosomal snRNPs, this complex contains an Sm-like ring. The Lsm2-8 heteroheptameric ring specifically recognizes the 2', 3' cyclic phosphate end of U6 RNA, with a preference for binding RNA that has been post-transcriptionally modified by the 3'exoribonuclease USB1 (O13915), which leaves a 3' terminal phosphate on U6. The U6 snRNA is associated with Lsm2-8 along the ring’s interior central cavity and proximal face and does not contact the distal face of Lsm2-8.

Gene Ontology: mRNA splicing, via spliceosome (GO:0000398); U6 snRNP (GO:0005688); spliceosomal complex (GO:0005681); RNA exonuclease activity (GO:0004532)